hsa-miR-204-3p
Homo sapiens, miRTarBase

Content: experimentally tested microRNA to target interactions; genes are those of the organism named

Repressed targets with strong evidence (8):
- MAP3K13 (mitogen-activated protein kinase kinase kinase 13): Luciferase reporter assay; PMID 31957920
- CXCR4 (C-X-C motif chemokine receptor 4): Luciferase reporter assay, qRT-PCR; PMID 32521912
- RGS5 (regulator of G protein signaling 5): Luciferase reporter assay; PMID 25810883
- XIST (X inactive specific transcript): Luciferase reporter assay, Western blotting, qRT-PCR, ELISA; PMID 31934069
- IRF2 (interferon regulatory factor 2): Luciferase reporter assay, Western blotting, ELISA; PMID 31934069
- ATF2 (activating transcription factor 2): Luciferase reporter assay; PMID 27588402, 27559047
- PPM1K (protein phosphatase, Mg2+/Mn2+ dependent 1K): Luciferase reporter assay, qRT-PCR, Western blot; PMID 26592513
- KHDRBS1 (KH RNA binding domain containing, signal transduction associated 1): Luciferase reporter assay, qRT-PCR, Western blot, Immunofluorescent Assay; PMID 26656364

Weak evidence from HITS-CLIP, PMID 19536157 (18):
AJAP1, CBX5, CHST4, DERL2, F9, KCNK1, NCAPG2, NUP98, PARVB, PHKG2, PLXNA2, RAB21, STAC, TMBIM4, TMEM120B, TRIM17, XKR7, ZNF85

Weak evidence from HITS-CLIP, PMID 22927820 (1):
- SEPTIN6 (septin 6)

Weak evidence from HITS-CLIP, PMID 23313552 (5):
ATP6AP1, EPG5, GLUL, MOB3A, TGFBR1

Weak evidence from HITS-CLIP, PMID 23706177 (1):
TAF1D

Weak evidence from HITS-CLIP, PMID 23824327 (26):
- ACAP2 (ArfGAP with coiled-coil, ankyrin repeat and PH domains 2)
- SHROOM3 (shroom family member 3)
- RNF152 (ring finger protein 152)
- HOOK3 (hook microtubule tethering protein 3)
- TREM1 (triggering receptor expressed on myeloid cells 1)
- POPDC1 (popeye domain cAMP effector 1)
- MACF1 (microtubule actin crosslinking factor 1)
- PEX26 (peroxisomal biogenesis factor 26)
- PSMB2 (proteasome 20S subunit beta 2)
- APOLD1 (apolipoprotein L domain containing 1)
- TIAL1 (TIA1 cytotoxic granule associated RNA binding protein like 1)
- ULBP3 (UL16 binding protein 3)
- COL9A2 (collagen type IX alpha 2 chain)
- SIRAL2 (SIR2 antiphage like 2)
- ZNF689 (zinc finger protein 689)
- METTL1 (methyltransferase 1, tRNA methylguanosine)
- TRPC4AP (transient receptor potential cation channel subfamily C member 4 associated protein)
- MTHFD2 (methylenetetrahydrofolate dehydrogenase (NADP+ dependent) 2, methenyltetrahydrofolate cyclohydrolase)
- GRWD1 (glutamate rich WD repeat containing 1)
- ZBTB12 (zinc finger and BTB domain containing 12)
- A4GALT (alpha 1,4-galactosyltransferase (P1PK blood group))
- ATCAY (ATCAY kinesin light chain interacting caytaxin)
- NEGR1 (neuronal growth regulator 1)
- RGS6 (regulator of G protein signaling 6)
- MOCS3 (molybdenum cofactor synthesis 3)
- ZNF878 (zinc finger protein 878)

Weak evidence from HITS-CLIP, PMID 27418678 (5):
ASB3 CASTOR2 GPR75-ASB3 MATCAP1 ZNF730

Weak evidence from PAR-CLIP, PMID 20371350 (5):
LRRC8B, VDAC2, YKT6, ZNF460, ZNF746

Weak evidence from PAR-CLIP, PMID 21572407 (2):
KIF3B, TRIM4

Weak evidence from PAR-CLIP, PMID 22012620 (2):
CALHM5 NXT2

Weak evidence from PAR-CLIP, PMID 22100165 (8):
- SRGAP2 (SLIT-ROBO Rho GTPase activating protein 2)
- PDE6D (phosphodiesterase 6D)
- EXT1 (exostosin glycosyltransferase 1)
- HIP1 (huntingtin interacting protein 1)
- CLPX (caseinolytic mitochondrial matrix peptidase chaperone subunit X)
- FGD4 (FYVE, RhoGEF and PH domain containing 4)
- TSTD2 (thiosulfate sulfurtransferase like domain containing 2)
- PDHA1 (pyruvate dehydrogenase E1 subunit alpha 1)

Weak evidence from PAR-CLIP, PMID 23446348 (9):
- CERT1 (ceramide transporter 1)
- EBNA1BP2 (EBNA1 binding protein 2)
- GARIN1A (golgi associated RAB2 interactor 1A)
- H2AC8 (H2A clustered histone 8)
- KCTD15 (potassium channel tetramerization domain containing 15)
- LUZP1 (leucine zipper protein 1)
- NUP50 (nucleoporin 50)
- UNG (uracil DNA glycosylase)
- ZNF354B (zinc finger protein 354B)

Weak evidence from PAR-CLIP, PMID 23592263 (20):
AMOTL2, AP3M2, CCND1, CDCA3, CHAC1, CNNM4, CYP1B1, DHX40, E2F2, GPRASP3, GTPBP2, IFNLR1, LIX1L, MIMS1, MYO1C, NFASC, PHF5A, PIK3C2B, TBL1XR1, ZBTB38

Weak evidence from PAR-CLIP, PMID 23708386 (2):
- CNGA2 (cyclic nucleotide gated channel subunit alpha 2)
- VPS26C (VPS26 endosomal protein sorting factor C)

Weak evidence from PAR-CLIP, PMID 24398324 (1):
KRAS

Weak evidence from PAR-CLIP, PMID 26701625 (16):
LGALS3BP, GIPC1, DCBLD2, YY1, ILF3, CHD3, POLL, LILRA2, RPS6KA4, SLC25A6, CTSA, AGO2, HOXB6, PCGF3, RBM20, MAZ

Weak evidence from PAR-CLIP, PMID 27292025 (6):
- BTG2 (BTG anti-proliferation factor 2)
- SDHAF1 (succinate dehydrogenase complex assembly factor 1)
- CRCP (CGRP receptor component)
- FHL2 (four and a half LIM domains 2)
- SMU1 (SMU1 DNA replication regulator and spliceosomal factor)
- MYOM2 (myomesin 2)
